Data on one enzyme class from the literature (BRENDA) (part 2 of 2)

Nocek, B.; Kochinyan, S.; Proudfoot, M.; Brown, G.; Evdokimova, E.; Osipiuk, J.; Edwards, A.; Savchenko, A.; Joachimiaka, A.; Yakunin, A. Polyphosphate-dependent synthesis of ATP and ADP by the family-2 polyphosphate kinases in bacteria (2008), Proc. Natl. Acad. Sci. USA, 105, 17730-17735 .
Organisms: Pseudomonas aeruginosa, Pseudomonas aeruginosa DSM 22644
Substrates and products: ADP + (phosphate)n <=> AMP + (phosphate)n+1 [Pseudomonas aeruginosa, Pseudomonas aeruginosa DSM 22644]; AMP + (phosphate)3 <=> ADP + (phosphate)2 [Pseudomonas aeruginosa, Pseudomonas aeruginosa DSM 22644]; AMP + (phosphate)n+1 <=> ADP + (phosphate)n [Pseudomonas aeruginosa, Pseudomonas aeruginosa DSM 22644]; dAMP + (phosphate)n+1 <=> dADP + (phosphate)n [Pseudomonas aeruginosa, Pseudomonas aeruginosa DSM 22644]; dGMP + (phosphate)n+1 <=> dGDP + (phosphate)n [Pseudomonas aeruginosa, Pseudomonas aeruginosa DSM 22644]; GDP + (phosphate)n <=> GMP + (phosphate)n+1 (the enzyme prefers GDP over ADP) [Pseudomonas aeruginosa]; GMP + (phosphate)n+1 <=> GDP + (phosphate)n [Pseudomonas aeruginosa]; IMP + (phosphate)n+1 <=> IDP + (phosphate)n [Pseudomonas aeruginosa]; XMP + (phosphate)n+1 <=> XDP + (phosphate)n [Pseudomonas aeruginosa]
Metals and ions: Mg2+ (required, most effective metal for activity) [Pseudomonas aeruginosa]; low activity with Co2+ or Ni2+, no activity in the presence of Mn2+ or Ca2+ [Pseudomonas aeruginosa]
KM: 0.025 mM for (Phosphate)n (wild type enzyme, with GMP as cosubstrate, at pH 8.0 temperature not specified in the publication) [Pseudomonas aeruginosa]; 0.055 mM for (phosphate)3 (wild type enzyme, with GMP as cosubstrate, at pH 8.0 temperature not specified in the publication) [Pseudomonas aeruginosa]; 0.062 mM for (Phosphate)n (wild type enzyme, with AMP as cosubstrate, at pH 8.0 temperature not specified in the publication) [Pseudomonas aeruginosa]; 0.11 mM for (phosphate)3 (wild type enzyme, with AMP as cosubstrate, at pH 8.0 temperature not specified in the publication) [Pseudomonas aeruginosa]; 0.82 mM for AMP (wild type enzyme, at pH 8.0 temperature not specified in the publication) [Pseudomonas aeruginosa]; 1.55 mM for GMP (wild type enzyme, at pH 8.0 temperature not specified in the publication) [Pseudomonas aeruginosa]
kcat: 1.9 s-1 for (phosphate)3 (wild type enzyme, with GMP as cosubstrate, at pH 8.0 temperature not specified in the publication) [Pseudomonas aeruginosa]; 3.4 s-1 for (phosphate)3 (wild type enzyme, with AMP as cosubstrate, at pH 8.0 temperature not specified in the publication) [Pseudomonas aeruginosa]; 6.7 s-1 for (Phosphate)n (wild type enzyme, with GMP as cosubstrate, at pH 8.0 temperature not specified in the publication) [Pseudomonas aeruginosa]; 13.4 s-1 for GMP (wild type enzyme, at pH 8.0 temperature not specified in the publication) [Pseudomonas aeruginosa]; 37.7 s-1 for (Phosphate)n (wild type enzyme, with AMP as cosubstrate, at pH 8.0 temperature not specified in the publication) [Pseudomonas aeruginosa]; 44.6 s-1 for AMP (wild type enzyme, at pH 8.0 temperature not specified in the publication) [Pseudomonas aeruginosa]
kcat/KM: 9 mM-1 s-1 for GMP (wild type enzyme, at pH 8.0 temperature not specified in the publication) [Pseudomonas aeruginosa]; 30 mM-1 s-1 for (phosphate)3 (wild type enzyme, with AMP as cosubstrate, at pH 8.0 temperature not specified in the publication) [Pseudomonas aeruginosa]; 40 mM-1 s-1 for (phosphate)3 (wild type enzyme, with GMP as cosubstrate, at pH 8.0 temperature not specified in the publication) [Pseudomonas aeruginosa]; 50 mM-1 s-1 for AMP (wild type enzyme, at pH 8.0 temperature not specified in the publication) [Pseudomonas aeruginosa]; 270 mM-1 s-1 for (Phosphate)n (wild type enzyme, with GMP as cosubstrate, at pH 8.0 temperature not specified in the publication) [Pseudomonas aeruginosa]; 610 mM-1 s-1 for (Phosphate)n (wild type enzyme, with AMP as cosubstrate, at pH 8.0 temperature not specified in the publication) [Pseudomonas aeruginosa]
Variants: D307A (the mutation leads to strongly reduced activity compared to the wild type enzyme) [Pseudomonas aeruginosa]; D320A (the mutation leads to slightly reduced activity compared to the wild type enzyme) [Pseudomonas aeruginosa]; D323A (the mutation leads to slightly reduced activity compared to the wild type enzyme) [Pseudomonas aeruginosa]; D362A (inactive) [Pseudomonas aeruginosa]; D437A (inactive) [Pseudomonas aeruginosa]; E304A (the mutation leads to strongly reduced activity compared to the wild type enzyme) [Pseudomonas aeruginosa]; K311A (the mutation leads to strongly reduced activity compared to the wild type enzyme) [Pseudomonas aeruginosa]; K473A (the mutation leads to slightly reduced activity compared to the wild type enzyme) [Pseudomonas aeruginosa]; Q416A (the mutation leads to reduced activity compared to the wild type enzyme) [Pseudomonas aeruginosa]; R316A (the mutation leads to slightly reduced activity compared to the wild type enzyme) [Pseudomonas aeruginosa]; R325A (the mutation leads to slightly reduced activity compared to the wild type enzyme) [Pseudomonas aeruginosa]; R363A (inactive) [Pseudomonas aeruginosa]; R419A (inactive) [Pseudomonas aeruginosa]; R423A (the mutation leads to strongly reduced activity compared to the wild type enzyme) [Pseudomonas aeruginosa]; R477A (the mutation leads to slightly increased activity compared to the wild type enzyme) [Pseudomonas aeruginosa]; W408A (the mutation leads to strongly reduced activity compared to the wild type enzyme) [Pseudomonas aeruginosa]; Y447A (the mutation leads to reduced activity compared to the wild type enzyme) [Pseudomonas aeruginosa]
Subunits: homodimer (x-ray crystallography) [Pseudomonas aeruginosa]
Molecular weight: 97000 Da (gel filtration) [Pseudomonas aeruginosa]
pH range: 8-9.5 (the enzyme is active at pH 8.0-9.5) [Pseudomonas aeruginosa]
Crystal structure: hanging drop vapor diffusion method, using 0.1 M HEPES-Na (pH 7.0), 5% (w/v) Tacsimate, and 10% (w/v) PEG MME 5K [Pseudomonas aeruginosa]
Cloning: expressed in Escherichia coli BL21(DE3) cells [Pseudomonas aeruginosa]

Enzyme: EC 2.7.4.33: AMP-polyphosphate phosphotransferase.
Nocek 2008, Protein: PA3455 (Q9HYF1) [Pseudomonas aeruginosa, Pseudomonas aeruginosa DSM 22644]
Nocek 2008, Names used: PA3455 [Pseudomonas aeruginosa]; PPK2d [Pseudomonas aeruginosa]